Curated chemical-gene interactions, Comparative Toxicogenomics Database
Organism: Homo sapiens

The compound results in decreased expression of protein:
- IL1B (PMID 29953848)

Interactions in context:
- AKR1C1 protein results in increased oxidation of the compound (PMID 23261716)
- AKR1C2 protein results in increased oxidation of the compound (PMID 23261716)
- AKR1C3 protein results in increased oxidation of the compound (PMID 23261716)

Compound: cyclopentanol (MeSH C016327)
